2-cresol
Oryctolagus cuniculus, Comparative Toxicogenomics Database, MeSH C034047

2-cresol results in decreased activity of protein:
- PTGS1, PTGS2 (PMID 15664436)
